Organism: Homo sapiens

Regulation collected from pathway and interaction resources:
1. PVR (Poliovirus receptor) acts on [this gene product] [CellPhoneDB, Cellinker, ICELLNET, Wojtowicz2020; PMID 32822567, 35922511]
2. AXL (Tyrosine-protein kinase receptor UFO) acts on [this gene product] [Cellinker, Wojtowicz2020; PMID 32822567]
3. HLA-C (HLA class I histocompatibility antigen, C alpha chain) activates [this gene product] [Cellinker, Wang; PMID 28144240]
4. LEPR (Leptin receptor) acts on [this gene product] [Cellinker; PMID 32589946]
5. MPZ (Myelin protein P0) acts on [this gene product] [Cellinker, Wojtowicz2020; PMID 32822567]
6. PTPN11 (Tyrosine-protein phosphatase non-receptor type 11) inhibits [this gene product] [HPRD, Wang; PMID 15187115]
7. TAFA2 (Chemokine-like protein TAFA-2) acts on [this gene product] [ICELLNET; PMID 36178190]
8. TNFRSF12A (Tumor necrosis factor receptor superfamily member 12A) acts on [this gene product] [Cellinker, Wojtowicz2020; PMID 32822567]
9. VSIG4 (V-set and immunoglobulin domain-containing protein 4) acts on [this gene product] [Cellinker; PMID 32589946]
10. VSTM2L (V-set and transmembrane domain-containing protein 2-like protein) acts on [this gene product] [Cellinker, Wojtowicz2020; PMID 32822567]
11. Signalling regulators without a cited paper, each activates [this gene product]: HLA-A, HLA-B, HLA-E, HLA-F, HLA-G [Wang]

Intercellular roles and location: adhesion, cell adhesion, cell surface, plasma membrane, plasma membrane transmembrane, receptor, transmembrane

Target: KIR2DL5A
Identifier: Q8N109
Protein name: Killer cell immunoglobulin-like receptor 2DL5A